RHEA:19581: discadenine synthase

Enzyme classification: EC 2.5.1.24, discadenine synthase
Equation: N(6)-dimethylallyladenine + S-adenosyl-L-methionine = discadenine + S-methyl-5'-thioadenosine + H(+)
Left side:
- N(6)-dimethylallyladenine [N6-dimethylallyladenine]: CHEBI:17660; formula C10H13N5, charge 0; SMILES CC(C)=CCNc1ncnc2[nH]cnc12
- S-adenosyl-L-methionine [S-adenosyl-L-methionine zwitterion]: CHEBI:59789; formula C15H23N6O5S, charge 1; SMILES C[S+](CC[C@H]([NH3+])C(=O)[O-])C[C@H]1O[C@@H](n2cnc3c(N)ncnc32)[C@H](O)[C@@H]1O
Right side:
- discadenine [discadenine zwitterion]: CHEBI:57585; formula C14H20N6O2, charge 0; SMILES CC(C)=CCNc1ncn(CC[C@H]([NH3+])C(=O)[O-])c2ncnc1-2
- S-methyl-5'-thioadenosine [5'-S-methyl-5'-thioadenosine]: CHEBI:17509; formula C11H15N5O3S, charge 0; SMILES CSC[C@H]1O[C@@H](n2cnc3c(N)ncnc32)[C@H](O)[C@@H]1O
- H(+) [hydron]: CHEBI:15378; formula H, charge 1; SMILES [H+]
Reaction SMILES (left to right): CC(C)=CCNC1=NC=NC2=C1N=CN2.C[S+](CC[C@H]([NH3+])C(=O)[O-])C[C@H]1O[C@@H](N2C=NC3=C2N=CN=C3N)[C@H](O)[C@@H]1O>>CC(C)=CCNC1=C2N=CN=C2N(CC[C@H]([NH3+])C(=O)[O-])C=N1.CSC[C@H]1O[C@@H](N2C=NC3=C2N=CN=C3N)[C@H](O)[C@@H]1O.[H+]
Status: approved, chemically balanced.
Gene Ontology function: GO:0047870 discadenine synthase activity
Cross-references: MetaCyc DISCADENINE-SYNTHASE-RXN; KEGG R03726

Literature: PMID:566219
